Abomacetin (cpd01313) in ModelSEED biochemistry

formula C37H68NO13, charge 1, mass 734.0; SMILES CC[C@H]1OC(=O)[C@H](C)[C@@H](O[C@H]2C[C@@](C)(OC)[C@@H](O)[C@H](C)O2)[C@H](C)[C@@H](O[C@@H]2O[C@H](C)C[C@H]([NH+](C)C)[C@H]2O)[C@](C)(O)C[C@@H](C)C(=O)[C@H](C)[C@@H](O)[C@]1(C)O; InChIKey ULGZDMOVFRHVEP-RWJQBGPGSA-O

Synonyms: Erythromycin; Erythromycin A; erythromycin A; erythromycin A cation; ilotycin

KEGG C01912; MetaCyc CPD-13804; ChEBI 64268

Formed in:
- H2O [inside] + ATP [inside] + Abomacetin [inside] => ADP [inside] + Phosphate [inside] + H+ [inside] + Abomacetin [outside] (rxn18755, EC 3.6.3.44)
- NADPH + O2 + H+ + Erythromycin B => H2O + NADP + Abomacetin (rxn39503)
- H+ + hydrolyzed erythromycin A => H2O + Abomacetin (rxn59853)
Consumed in:
- O2 + Abomacetin => H2O + Erythromycin E (rxn03808)
- S-Adenosyl-homocysteine + H+ + Abomacetin <=> S-Adenosyl-L-methionine + Erythromycin C (rxn03809, EC 2.1.1.254)
- Abomacetin <=> Erythromycin B (rxn03810, EC 1.14.13.154)